4-Hydroxy-2-oxohexanoate (cpd04141) in ModelSEED biochemistry

formula C6H9O4, charge -1, mass 145.0; SMILES CC[C@H](O)CC(=O)C(=O)[O-]; InChIKey ALFQPWXBAWHVDP-BYPYZUCNSA-M

Synonyms: (4S)-4-hydroxy-2-ketohexanoate; (4S)-4-hydroxy-2-oxohexanoate; (S)-4-hydroxy-2-oxohexanoate; (S)-4-hydroxy-2-ketohexanoate; 4-Hydroxy-2-oxohexanoic acid; 4-Hydroxy-2-oxohexanoicacid

KEGG C06762; MetaCyc CPD-13722, CPD-21381; ChEBI 53800, 73142; BiGG 4hoxoh

Formed in:
- H2O + 2-Oxohex-trans-4-enoate <=> 4-Hydroxy-2-oxohexanoate (rxn03609, EC 4.2.1.80)
- Pyruvate + Propanal <=> 4-Hydroxy-2-oxohexanoate (rxn03610, EC 4.1.3.-, 4.1.3.39)
- H2O + 2-Hydroxy-cis-hex-2,4-dienoate <=> 4-Hydroxy-2-oxohexanoate (rxn04095, EC 4.2.1.80)
- H2O + (2Z,4Z)-2-Hydroxyhexa-2,4-dienoate <=> 4-Hydroxy-2-oxohexanoate (rxn16807, EC 4.2.1.132)
Consumed in:
- 4-Hydroxy-2-oxohexanoate + Acceptor <=> 2-oxo-4-hydroxyhexanoate + Donor-H2 (rxn48342)
- 4-Hydroxy-2-oxohexanoate <=> H2O + (2Z)-2-hydroxyhexa-2,5-dienoate (rxn60696)